CCDC67: innate immunity interactions
Curated in InnateDB. Organism: Homo sapiens.

AMPH interacts with CCDC67 (physical association). two hybrid, PMID 25416956